Organism: Homo sapiens
Source: OmniPath curated transcription factor targets

Targets, with the resources that list them (11):
- IFNG (interferon gamma): CollecTRI, CytReg, DoRothEA, ExTRI, GEREDB, KEGG, RegNetwork, TRED, TRRUST; PMID 10097133, 11449378, 11801649, 12594853, 12759422, 12893768, 12902482, 14734615 and 15 more
- IL2RA (interleukin 2 receptor subunit alpha): CollecTRI, DoRothEA, ExTRI, RegNetwork, TRED, TRRUST; PMID 10068671, 14660657
- IRF1 (interferon regulatory factor 1): ARACNe-GTEx, CollecTRI, DoRothEA, ExTRI, FANTOM4, JASPAR, RegNetwork, TRED, TRRUST; PMID 10037767, 10068671, 10358173
- MYC (MYC proto-oncogene, bHLH transcription factor): CollecTRI, DoRothEA, ExTRI, GEREDB, KEGG, RegNetwork, TRED, TRRUST; PMID 10702306
- NOX1 (NADPH oxidase 1): CollecTRI, DoRothEA, TRRUST; PMID 19834108
- NOX4 (NADPH oxidase 4): CollecTRI, DoRothEA, HOCOMOCO, JASPAR, TRRUST; PMID 19834108
- PIM1 (Pim-1 proto-oncogene, serine/threonine kinase): CollecTRI, DoRothEA, KEGG, KEGG-MEDICUS, RegNetwork, TRED, TRRUST; PMID 10068671
- PRF1 (perforin 1): ARACNe-GTEx, CollecTRI, DoRothEA, ExTRI, GEREDB, RegNetwork, SIGNOR, TRED, TRRUST; PMID 12372421
- S100A4 (S100 calcium binding protein A4): CollecTRI, DoRothEA, ExTRI, IntAct, SIGNOR, TRRUST; PMID 22740693
- SOCS3 (suppressor of cytokine signaling 3): CollecTRI, DoRothEA, KEGG, TRRUST; PMID 14559241
- TBX21 (T-box transcription factor 21): ARACNe-GTEx, CollecTRI, DoRothEA, ExTRI, KEGG, TRRUST; PMID 17575072, 19923468

Transcription factor: STAT4 (signal transducer and activator of transcription 4)
